Reaction: NAD+ + D-Lactate <-> Pyruvate + NADH + H+ (SABIO-RK)

Enterococcus faecium: With NAD(+) or NADP(+) as acceptor (EC 1.1.1), vanH (Q05709). Source: Molecular basis for vancomycin resistance in Enterococcus faecium BM4147: biosynthesis of a depsipeptide peptidoglycan precursor by vancomycin resistance proteins VanH and VanA (PMID 1931965).
  Pyruvate + NADH + H+ => D-Lactate + NAD+; rate law Michaelis-Menten; recombinant; pH 5.6; concentration(NADH) 2e-06 to 0.08 M, Km(NADH) 2.1e-05 M, concentration(Pyruvate) 0.01 M
Lactobacillus brevis: D-lactate dehydrogenase (EC 1.1.1.28).
  D-Lactate + NAD+ => Pyruvate + H+ + NADH; pH 8.2, 30 °C; Km(NAD+) 0.0001 M
  NAD+ + D-Lactate => Pyruvate + NADH + H+; rate law Michaelis-Menten; pH 8.2, 30 °C; concentration(unknown compound) 18.7 mg/ml, concentration(NAD+) 4.27 M, Km(D-Lactate) 0.0018 M, Vmax 6.35e-05 M s^-1, concentration(D-Lactate) 0 to 0.12 M
Lactobacillus delbrueckii subsp. bulgaricus: With NAD(+) or NADP(+) as acceptor (EC 1.1.1), hdhA (Q48534). Source: NAD(+)-dependent D-2-hydroxyisocaproate dehydrogenase of Lactobacillus delbrueckii subsp. bulgaricus. Gene cloning and enzyme characterization (PMID 7925358).
  H+ + NADH + Pyruvate => D-Lactate + NAD+; recombinant; pH 7.5, 25 °C; kcat/Km(Pyruvate) 2400 M^-1 s^-1, Km(Pyruvate) 0.02 M, kcat 48 s^-1, concentration(NADH) 0.0002 M
Lactobacillus delbrueckii subsp. bulgaricus: D-lactate dehydrogenase (EC 1.1.1.28), ldhA (P26297). Source: Glutamate 264 modulates the pH dependence of the NAD(+)-dependent D-lactate dehydrogenase (PMID 1356978).
  Pyruvate + NADH + H+ => D-Lactate + NAD+; recombinant; pH 7.5, 25 °C; kcat/Km(Pyruvate) 1.05e+06 M^-1 s^-1, Km(Pyruvate) 0.0015 M, kcat 1680 s^-1, concentration(NADH) 0.0002 M
  H+ + NADH + Pyruvate => NAD+ + D-Lactate
  NADH + Pyruvate + H+ => NAD+ + D-Lactate; recombinant; pH 5.5, 25 °C; kcat 1340 s^-1, kcat 674 s^-1, Km(Pyruvate) 0.0002 M, kcat/Km(Pyruvate) 3.37e+06 M^-1 s^-1, concentration(NADH) 0.0002 M
  H+ + NADH + Pyruvate => D-Lactate + NAD+
Lactobacillus delbrueckii subsp. bulgaricus: D-lactate dehydrogenase (EC 1.1.1.28), ldhA (P26297). Source: Primary structure, physicochemical properties, and chemical modification of NAD(+)-dependent D-lactate dehydrogenase. Evidence for the presence of Arg-235, His-303, Tyr-101, and Trp-19 at or near the active site (PMID 1569100).
  NADH + Pyruvate + H+ => NAD+ + D-Lactate; pH 7.5, 25 °C; Km(Pyruvate) 0.0016 M, kcat 1680 s^-1, concentration(Pyruvate) 0 to 0.008 M, concentration(NADH) 0.0002 M, kcat/Km(Pyruvate) 1.05e+06 M^-1 s^-1
  D-Lactate + NAD+ => H+ + NADH + Pyruvate; pH 7.5, 25 °C; kcat/Km(D-Lactate) 1130 M^-1 s^-1, kcat 150 s^-1, Km(D-Lactate) 0.133 M
Lactobacillus helveticus: D-lactate dehydrogenase (EC 1.1.1.28), P30901. Source: Cloning and overexpression of Lactobacillus helveticus D-lactate dehydrogenase gene in Escherichia coli (PMID 1396685).
  NADH + H+ + Pyruvate => D-Lactate + NAD+; pH 7.5, 25 °C; Km(Pyruvate) 0.00125 M, kcat 1392 s^-1, concentration(NADH) 0.00014 M, kcat/Km(Pyruvate) 1.1e+06 M^-1 s^-1, concentration(Pyruvate) 0 to 0.006 M
  NAD+ + D-Lactate => H+ + Pyruvate + NADH; pH 7.5, 25 °C; concentration(D-Lactate) 0 to 0.1 M, kcat 100 s^-1, Km(D-Lactate) 0.066 M, kcat/Km(D-Lactate) 1500 M^-1 s^-1, concentration(NAD+) 0.001 M
  NADH + H+ + Pyruvate => NAD+ + D-Lactate; recombinant; pH 7.5, 25 °C; concentration(Pyruvate) 0 to 0.006 M, kcat 1330 s^-1, concentration(NADH) 0.00014 M, Km(Pyruvate) 0.0015 M
  H+ + NADH + Pyruvate => NAD+ + D-Lactate; pH 7.5, 25 °C; Km(NADH) 1e-05 M, concentration(NADH) 0 to 0.00014 M, kcat 100 s^-1, kcat/Km(NADH) 1e+07 M^-1 s^-1, concentration(Pyruvate) 0.006 M
Lactobacillus leichmannii: D-lactate dehydrogenase (EC 1.1.1.28). Source: Molecular basis for vancomycin resistance in Enterococcus faecium BM4147: biosynthesis of a depsipeptide peptidoglycan precursor by vancomycin resistance proteins VanH and VanA (PMID 1931965).
  NADH + Pyruvate + H+ => D-Lactate + NAD+; rate law Michaelis-Menten; pH 5.6; concentration(NADH) 0.002 to 0.05 M, concentration(Pyruvate) 0.01 M, Km(NADH) 0.01 M
Lactobacillus pentosus: D-lactate dehydrogenase (EC 1.1.1.28), P26298. Source: D- and L-lactic acid dehydrogenases in Lactobacillus plantarum (PMID 13815938).
  H+ + NADH + Pyruvate => NAD+ + D-Lactate; rate law Michaelis-Menten; pH 8.5, 25 °C; concentration(unknown compound) 0.002 katal l^-1, Km(Pyruvate) 0.0047 M, concentration(NADH) 0.00075 M, concentration(Pyruvate) 0.002 to 0.01 M
  NAD+ + D-Lactate => NADH + H+ + Pyruvate; rate law Michaelis-Menten; pH 8.5, 25 °C; concentration(unknown compound) 0.002 katal l^-1, Km(D-Lactate) 0.019 M, concentration(NAD+) 0.00075 M, concentration(D-Lactate) 0.01 to 0.08 M
Lactobacillus pentosus: D-lactate dehydrogenase (EC 1.1.1.28), P26298. Source: D-lactate dehydrogenase is a member of the D-isomer-specific 2-hydroxyacid dehydrogenase family. Cloning, sequencing, and expression in Escherichia coli of the D-lactate dehydrogenase gene of Lactobacillus plantarum (PMID 1840590).
  NADH + H+ + Pyruvate => NAD+ + D-Lactate; recombinant; pH 7, 30 °C; concentration(NADH) 0.00012 M, Vmax 0.02133 mol s^-1 g^-1, Km(Pyruvate) 0.0012 M
  D-Lactate + NAD+ => Pyruvate + NADH + H+; recombinant; pH 8, 30 °C; concentration(D-Lactate) 0 to 0.1 M, Km(D-Lactate) 0.007 M, concentration(NAD+) 0.01 M, Vmax 0.003167 mol s^-1 g^-1
Lactobacillus plantarum: D-lactate dehydrogenase (EC 1.1.1.28).
  D-Lactate + NAD+ => Pyruvate + NADH + H+; pH 8.2, 30 °C; Km(NAD+) 0.00036 M
  NAD+ + D-Lactate => NADH + Pyruvate + H+; pH 8.2, 30 °C; Km(NAD+) 0.0008 M
  NAD+ + D-Lactate => NADH + H+ + Pyruvate; rate law Michaelis-Menten; pH 8.2, 30 °C; concentration(D-Lactate) 0 to 0.12 M, Km(D-Lactate) 0.02 M, Vmax 1.833e-06 M s^-1, concentration(NAD+) 4.27 M, concentration(unknown compound) 3.3 mg/ml
  D-Lactate + NAD+ => H+ + NADH + Pyruvate; rate law Michaelis-Menten; pH 8.2, 30 °C; Vmax 6.833e-06 M s^-1, concentration(unknown compound) 4 mg/ml, concentration(NAD+) 4.27 M, concentration(D-Lactate) 0 to 0.12 M, Km(D-Lactate) 0.0667 M
  Pyruvate + NADH + H+ => NAD+ + D-Lactate; rate law Michaelis-Menten; recombinant; pH 6, 30 °C; kcat 2300 s^-1, Km(Pyruvate) 0.0005 M, kcat/Km(Pyruvate) 4.6e+06 M^-1 s^-1, concentration(NADH) 0.0001 M
  D-Lactate + NAD+ => Pyruvate + H+ + NADH; rate law Competitive inhibition; recombinant; pH 6, 30 °C; Ki(Oxamate) 0.02 M, concentration(NAD+) 0.01 M
  D-Lactate + NAD+ => NADH + H+ + Pyruvate; rate law Competitive inhibition; recombinant; pH 6, 30 °C; concentration(NAD+) 0.01 M, Ki(L-Lactate) 0.25 M
  H+ + NADH + Pyruvate => D-Lactate + NAD+; rate law Competitive inhibition; recombinant; pH 8, 30 °C; Ki(Oxamate) 0.05 M, concentration(NADH) 0.0001 M
  NADH + H+ + Pyruvate => D-Lactate + NAD+; rate law Competitive inhibition; recombinant; pH 8, 30 °C; Ki(L-Lactate) 0.2 M, concentration(NADH) 0.0001 M
  D-Lactate + NAD+ => NADH + H+ + Pyruvate; rate law Competitive inhibition; recombinant; pH 8, 30 °C; concentration(NAD+) 0.01 M, Ki(Oxamate) 0.12 M
Lactobacillus plantarum: D-lactate dehydrogenase (EC 1.1.1.28), ldhD (Q88VJ2). Source: Essential role of arginine 235 in the substrate-binding of Lactobacillus plantarum D-lactate dehydrogenase (PMID 7961609).
  NADH + Pyruvate + H+ => NAD+ + D-Lactate
  Pyruvate + H+ + NADH => NAD+ + D-Lactate
  Pyruvate + H+ + NADH => D-Lactate + NAD+; inhibited by Oxamate; rate law Competitive inhibition; recombinant; pH 6, 30 °C; concentration(NADH) 0.0001 M, Ki(Oxamate) 0.005 M
  Pyruvate + NADH + H+ => D-Lactate + NAD+; inhibited by L-Lactate; rate law Competitive inhibition; recombinant; pH 6, 30 °C; Ki(L-Lactate) 0.1 M, concentration(NADH) 0.0001 M
  D-Lactate + NAD+ => NADH + H+ + Pyruvate; inhibited by L-Lactate; rate law Competitive inhibition; recombinant; pH 8, 30 °C; concentration(NAD+) 0.01 M, Ki(L-Lactate) 0.8 M
  H+ + NADH + Pyruvate => D-Lactate + NAD+; inhibited by L-Lactate
  Pyruvate + NADH + H+ => D-Lactate + NAD+; inhibited by Oxamate
Lactobacillus plantarum: D-lactate dehydrogenase (EC 1.1.1.28), ldhD (Q88VJ2). Source: Histidine 296 is essential for the catalysis in Lactobacillus plantarum D-lactate dehydrogenase (PMID 8349682).
  Pyruvate + NADH + H+ => NAD+ + D-Lactate; recombinant; pH 7, 30 °C; concentration(NADH) 0.0001 M, concentration(Pyruvate) 0 to 0.01 M, kcat/Km(Pyruvate) 1.5e+06 M^-1 s^-1, Km(Pyruvate) 0.001 M, kcat 1500 s^-1
  Pyruvate + H+ + NADH => NAD+ + D-Lactate
  Pyruvate + NADH + H+ => NAD+ + D-Lactate
  D-Lactate + NAD+ => NADH + Pyruvate + H+; recombinant; pH 7.5, 30 °C; Km(D-Lactate) 0.0077 M, kcat 260 s^-1, concentration(NAD+) 0.01 M, kcat/Km(D-Lactate) 3.4e+04 M^-1 s^-1
  D-Lactate + NAD+ => Pyruvate + NADH + H+
Lactococcus lactis subsp. lactis: L-lactate dehydrogenase (EC 1.1.1.27). Source: Pyruvate metabolism in Lactococcus lactis is dependent upon glyceraldehyde-3-phosphate dehydrogenase activity (PMID 10937934).
  D-Lactate + NAD+ => NADH + H+ + Pyruvate; inhibited by Iodoacetic acid; rate law Inhibition; pH 7.2, 30 °C; Ki(Iodoacetic acid) 0.17 M, concentration(Iodoacetic acid) 0 to 0.25 M
Leuconostoc mesenteroides: D-lactate dehydrogenase (EC 1.1.1.28).
  NAD+ + D-Lactate => Pyruvate + H+ + NADH; pH 8.2, 30 °C; Km(NAD+) 0.00105 M
  D-Lactate + NAD+ => Pyruvate + H+ + NADH; rate law Michaelis-Menten; pH 8.2, 30 °C; Vmax 5.233e-05 M s^-1, concentration(D-Lactate) 0 to 0.06 M, concentration(unknown compound) 3.3 mg/ml, concentration(NAD+) 4.27 M, Km(D-Lactate) 0.5 M
Leuconostoc mesenteroides: D-lactate dehydrogenase (EC 1.1.1.28). Source: Molecular basis for vancomycin resistance in Enterococcus faecium BM4147: biosynthesis of a depsipeptide peptidoglycan precursor by vancomycin resistance proteins VanH and VanA (PMID 1931965).
  Pyruvate + H+ + NADH => NAD+ + D-Lactate; rate law Michaelis-Menten; pH 5.6; Km(NADH) 0.008 M, concentration(Pyruvate) 0.01 M, concentration(NADH) 0.0016 to 0.04 M
Leuconostoc mesenteroides: D-lactate dehydrogenase (EC 1.1.1.28). Source: Purification and properties of DL-lactate dehydrogenase from Leuconostoc mesenteroides (PMID 4716961).
  H+ + Pyruvate + NADH => NAD+ + D-Lactate; pH 7.5, 25 °C; concentration(NADH) 0.0001 to 0.00067 M, Km(Pyruvate) 0.001 M, Km(NADH) 6.7e-05 M, kcat 1633 s^-1, concentration(Pyruvate) 2e-05 to 0.0001 M
  D-Lactate + NAD+ => NADH + H+ + Pyruvate; pH 8.7, 25 °C; concentration(NAD+) 0.0067 to 0.033 M, Km(NAD+) 0.0022 M
  Pyruvate + NADH + H+ => NAD+ + D-Lactate; inhibited by Oxamate; rate law Competitive inhibition; pH 7.5, 25 °C; Ki(Oxamate) 0.018 M
Oenococcus oeni: D-lactate dehydrogenase (EC 1.1.1.28).
  NAD+ + D-Lactate => Pyruvate + H+ + NADH; pH 8.2, 30 °C; Km(NAD+) 0.00042 M
  NAD+ + D-Lactate => Pyruvate + H+ + NADH; rate law Michaelis-Menten; pH 8.2, 30 °C; concentration(D-Lactate) 0 to 0.12 M, concentration(NAD+) 4.27 M, Km(D-Lactate) 0.0138 M, concentration(unknown compound) 8 mg/ml, Vmax 5.583e-05 M s^-1
Pediococcus damnosus: D-lactate dehydrogenase (EC 1.1.1.28). Source: Production of racemic lactic acid in Pediococcus cerevisiae cultures by two lactate dehydrogenases (PMID 234418).
  NAD+ + D-Lactate => NADH + H+ + Pyruvate; rate law Michaelis-Menten; pH 8.2, 30 °C; Km(NAD+) 0.00105 M, Vmax 2.617e-05 katal g^-1, concentration(D-Lactate) 0.01 M, concentration(NAD+) 0.002 M
  NAD+ + D-Lactate => NADH + H+ + Pyruvate; rate law Michaelis-Menten; pH 8.2, 30 °C; Km(D-Lactate) 0.03 M, concentration(D-Lactate) 0.01 M, Vmax 2.617e-05 katal g^-1, concentration(NAD+) 0.002 M
  H+ + NADH + Pyruvate => D-Lactate + NAD+; rate law Michaelis-Menten; pH 5.4, 30 °C; Vmax 2.617e-05 katal g^-1, concentration(NADH) 2.5e-06 to 4e-05 M, concentration(unknown compound) 0.0009 mg/ml, concentration(Pyruvate) 0.0001 to 0.0005 M, Km(NADH) 8.3e-06 M
  H+ + NADH + Pyruvate => D-Lactate + NAD+; rate law Michaelis-Menten; pH 5.4, 30 °C; concentration(unknown compound) 0.0009 mg/ml, concentration(NADH) 2.5e-06 to 4e-05 M, Km(Pyruvate) 0.00015 M, concentration(Pyruvate) 0.0001 to 0.0005 M, Vmax 2.617e-05 katal g^-1
  Pyruvate + NADH + H+ => D-Lactate + NAD+; rate law Michaelis-Menten; pH 7.4, 30 °C; concentration(Pyruvate) 0.001 M, concentration(NADH) 2e-05 M, Km(Pyruvate) 0.00067 M, Vmax 2.617e-05 katal g^-1
  H+ + Pyruvate + NADH => NAD+ + D-Lactate; rate law Michaelis-Menten; pH 7.4, 30 °C; concentration(Pyruvate) 0.001 M, Vmax 2.617e-05 katal g^-1, concentration(NADH) 2e-05 M, Km(NADH) 1e-05 M
  Pyruvate + NADH + H+ => NAD+ + D-Lactate; inhibited by Oxamate
  H+ + NADH + Pyruvate => NAD+ + D-Lactate; inhibited by ATP
  Pyruvate + NADH + H+ => D-Lactate + NAD+; inhibited by ATP
  H+ + NADH + Pyruvate => NAD+ + D-Lactate; inhibited by ADP
  NADH + Pyruvate + H+ => NAD+ + D-Lactate; inhibited by ADP
  H+ + Pyruvate + NADH => NAD+ + D-Lactate; inhibited by GTP
  NADH + Pyruvate + H+ => NAD+ + D-Lactate; inhibited by GTP
  H+ + Pyruvate + NADH => D-Lactate + NAD+; inhibited by Mercuric chloride
  NADH + Pyruvate + H+ => D-Lactate + NAD+; inhibited by Mercuric chloride
  H+ + Pyruvate + NADH => D-Lactate + NAD+; inhibited by Cupric sulfate
  H+ + NADH + Pyruvate => D-Lactate + NAD+; inhibited by p-Hydroxymercuribenzoate
  NADH + H+ + Pyruvate => D-Lactate + NAD+; inhibited by p-Hydroxymercuribenzoate
  H+ + Pyruvate + NADH => D-Lactate + NAD+
Pediococcus pentosaceus: D-lactate dehydrogenase (EC 1.1.1.28).
  NAD+ + D-Lactate => H+ + Pyruvate + NADH; pH 8.2, 30 °C; Km(NAD+) 0.00105 M
  NAD+ + D-Lactate => H+ + NADH + Pyruvate; rate law Michaelis-Menten; pH 8.2, 30 °C; concentration(unknown compound) 3.75 mg/ml, concentration(D-Lactate) 0 to 0.12 M, concentration(NAD+) 4.27 M, Vmax 1.583e-05 M s^-1, Km(D-Lactate) 0.04 M
Streptococcus mutans: L-lactate dehydrogenase (EC 1.1.1.27).
  NADH + H+ + Pyruvate => D-Lactate + NAD+; rate law Hill Cooperativity; recombinant; pH 6.2, 32 °C; concentration(Fructose 1,6-bisphosphate) 0.00165 M, concentration(unknown compound) 0.0027 mg/ml, concentration(NADH) 0.0005 M, S_half(Pyruvate) 0.02 M, concentration(Pyruvate) 0.00047 to 0.05 M, Hill coefficient(Pyruvate) 0.9, concentration(Oxamate) 0.004 M
  Pyruvate + H+ + NADH => D-Lactate + NAD+; rate law Hill Cooperativity; recombinant; pH 6.2, 32 °C; Hill coefficient(NADH) 1.2, concentration(NADH) 3e-05 to 0.0005 M, concentration(ATP) 0.01 M, concentration(Pyruvate) 0.05 M, concentration(unknown compound) 0.0027 mg/ml, S_half(NADH) 0.00036 M, concentration(Fructose 1,6-bisphosphate) 0.00165 M
  NADH + H+ + Pyruvate => D-Lactate + NAD+; rate law Hill Cooperativity; recombinant; pH 6.2, 32 °C; concentration(unknown compound) 0.0027 mg/ml, concentration(Fructose 1,6-bisphosphate) 2.5e-05 to 0.02 M, Hill coefficient(NADH) 1.1, concentration(Pyruvate) 0.05 M, concentration(ATP) 0.01 M, S_half(NADH) 9e-05 M, concentration(NADH) 0.0005 M
Streptococcus mutans: L-lactate dehydrogenase (EC 1.1.1.27), ldh (P26283). Source: Lactate dehydrogenase from Streptococcus mutans: purification, characterization, and crossed antigenicity with lactate dehydrogenases from Lactobacillus casei, Actinomyces viscosus, and Streptococcus sanguis (PMID 3917978).
  Pyruvate + H+ + NADH => NAD+ + D-Lactate; activated by Fructose 1,6-bisphosphate; rate law Hill Cooperativity; recombinant; pH 6.2, 32 °C; concentration(Fructose 1,6-bisphosphate) 2.5e-05 to 0.02 M, S_half(Fructose 1,6-bisphosphate) 2e-05 M, concentration(unknown compound) 0.0027 mg/ml, concentration(Pyruvate) 0.05 M, Hill coefficient(Fructose 1,6-bisphosphate) 1.4, concentration(NADH) 0.0003 M
  Pyruvate + NADH + H+ => D-Lactate + NAD+; activated by Fructose 1,6-bisphosphate; rate law Hill Cooperativity; recombinant; pH 6.2, 32 °C; concentration(Pyruvate) 0.00047 to 0.05 M, Hill coefficient(Pyruvate) 1, concentration(unknown compound) 0.0039 mg/ml, concentration(NADH) 0.0003 M, S_half(Pyruvate) 2e-05 M, concentration(Fructose 1,6-bisphosphate) 0.02 M
  NADH + H+ + Pyruvate => NAD+ + D-Lactate; activated by Fructose 1,6-bisphosphate; rate law Hill Cooperativity; recombinant; pH 6.2, 32 °C; concentration(NADH) 0.0003 M, concentration(unknown compound) 0.05 mg/ml, S_half(Pyruvate) 2e-05 M, concentration(Pyruvate) 0.00047 to 0.05 M, Hill coefficient(Pyruvate) 1.6, concentration(Fructose 1,6-bisphosphate) 3e-05 M
  H+ + NADH + Pyruvate => D-Lactate + NAD+; activated by Fructose 1,6-bisphosphate; rate law Hill Cooperativity; recombinant; pH 6.2, 32 °C; concentration(unknown compound) 0.00011 mg/ml, concentration(Fructose 1,6-bisphosphate) 0.00165 M, concentration(NADH) 3e-05 to 0.0005 M, Hill coefficient(NADH) 1.9, concentration(Pyruvate) 0.05 M, S_half(NADH) 2e-05 M
  Pyruvate + H+ + NADH => D-Lactate + NAD+; activated by Fructose 1,6-bisphosphate; inhibited by ATP; rate law Hill Cooperativity; recombinant; pH 6.2, 32 °C; concentration(ATP) 0.005 M, concentration(Fructose 1,6-bisphosphate) 0.00165 M, S_half(Pyruvate) 0.0038 M, concentration(NADH) 0.0005 M, concentration(Pyruvate) 0.00047 to 0.05 M, Hill coefficient(Pyruvate) 1, concentration(unknown compound) 0.0027 mg/ml
  Pyruvate + H+ + NADH => D-Lactate + NAD+; activated by Fructose 1,6-bisphosphate; inhibited by ATP; rate law Hill Cooperativity; recombinant; pH 6.2, 32 °C; concentration(unknown compound) 0.0027 mg/ml, Hill coefficient(Pyruvate) 0.7, concentration(Pyruvate) 0.00047 to 0.05 M, concentration(NADH) 0.0005 M, concentration(ATP) 0.01 M, S_half(Pyruvate) 0.0083 M, concentration(Fructose 1,6-bisphosphate) 0.00165 M
  Pyruvate + NADH + H+ => D-Lactate + NAD+; activated by Fructose 1,6-bisphosphate; inhibited by Oxamate; rate law Hill Cooperativity; recombinant; pH 6.2, 32 °C; concentration(Fructose 1,6-bisphosphate) 0.00165 M, concentration(unknown compound) 0.0027 mg/ml, concentration(Pyruvate) 0.00047 to 0.05 M, concentration(NADH) 0.0005 M, Hill coefficient(Pyruvate) 0.9, S_half(Pyruvate) 0.0071 M, concentration(Oxamate) 0.0015 M
  NADH + H+ + Pyruvate => NAD+ + D-Lactate; activated by Fructose 1,6-bisphosphate; rate law Hill Cooperativity; recombinant; pH 6.2, 32 °C; S_half(Pyruvate) 0.0032 M, concentration(unknown compound) 0.0027 mg/ml, concentration(Fructose 1,6-bisphosphate) 0.00165 M, Hill coefficient(Pyruvate) 1.2, concentration(Pyruvate) 0.00047 to 0.05 M, concentration(NADH) 0.0005 M
  H+ + Pyruvate + NADH => D-Lactate + NAD+; activated by Fructose 1,6-bisphosphate; rate law Hill Cooperativity; recombinant; pH 6.2, 32 °C; S_half(NADH) 0.00014 M, concentration(unknown compound) 0.0027 mg/ml, concentration(NADH) 3e-05 to 0.0005 M, concentration(Fructose 1,6-bisphosphate) 0.00165 M, concentration(Pyruvate) 0.05 M, Hill coefficient(NADH) 1.8
  Pyruvate + NADH + H+ => NAD+ + D-Lactate; activated by Fructose 1,6-bisphosphate; inhibited by ATP; rate law Hill Cooperativity; recombinant; pH 6.2, 32 °C; concentration(NADH) 3e-05 to 0.0005 M, concentration(unknown compound) 0.0027 mg/ml, Hill coefficient(NADH) 1.4, concentration(Fructose 1,6-bisphosphate) 0.00165 M, concentration(Pyruvate) 0.05 M, S_half(NADH) 0.0002 M, concentration(ATP) 0.005 M
  H+ + NADH + Pyruvate => D-Lactate + NAD+; activated by Fructose 1,6-bisphosphate; inhibited by Oxamate; rate law Hill Cooperativity; recombinant; pH 6.2, 32 °C; concentration(Fructose 1,6-bisphosphate) 0.00165 M, concentration(NADH) 3e-05 to 0.0005 M, S_half(NADH) 0.00015 M, concentration(Oxamate) 0.002 M, Hill coefficient(NADH) 1.7, concentration(unknown compound) 0.0027 mg/ml, concentration(Pyruvate) 0.05 M
  Pyruvate + NADH + H+ => D-Lactate + NAD+; activated by Fructose 1,6-bisphosphate; inhibited by Oxamate; rate law Hill Cooperativity; recombinant; pH 6.2, 32 °C; concentration(unknown compound) 0.0027 mg/ml, Hill coefficient(NADH) 1.6, concentration(Pyruvate) 0.05 M, S_half(NADH) 0.00014 M, concentration(NADH) 3e-05 to 0.0005 M, concentration(Fructose 1,6-bisphosphate) 0.00165 M, concentration(Oxamate) 0.004 M
  NADH + Pyruvate + H+ => NAD+ + D-Lactate; activated by Fructose 1,6-bisphosphate; inhibited by Oxamate; rate law Hill Cooperativity; recombinant; pH 6.2, 32 °C; concentration(NADH) 0.0005 M, concentration(Oxamate) 0.002 M, concentration(Pyruvate) 0.05 M, concentration(unknown compound) 0.0027 mg/ml, S_half(NADH) 2e-05 M, concentration(Fructose 1,6-bisphosphate) 2.5e-05 to 0.02 M, Hill coefficient(NADH) 1.5
  Pyruvate + H+ + NADH => D-Lactate + NAD+; activated by Fructose 1,6-bisphosphate; inhibited by Oxamate; rate law Hill Cooperativity; recombinant; pH 6.2, 32 °C; concentration(NADH) 0.0005 M, concentration(unknown compound) 0.0027 mg/ml, Hill coefficient(NADH) 1.3, concentration(Oxamate) 0.005 M, concentration(Pyruvate) 0.05 M, S_half(NADH) 3e-05 M, concentration(Fructose 1,6-bisphosphate) 2.5e-05 to 0.02 M
  Pyruvate + NADH + H+ => NAD+ + D-Lactate; activated by Fructose 1,6-bisphosphate; inhibited by ATP; rate law Hill Cooperativity; recombinant; pH 6.2, 32 °C; concentration(Fructose 1,6-bisphosphate) 2.5e-05 to 0.02 M, S_half(NADH) 4e-05 M, concentration(ATP) 0.005 M, concentration(Pyruvate) 0.05 M, concentration(NADH) 0.0005 M, Hill coefficient(NADH) 1, concentration(unknown compound) 0.0027 mg/ml
  Pyruvate + NADH + H+ => NAD+ + D-Lactate; activated by Fructose 1,6-bisphosphate; rate law Hill Cooperativity; recombinant; pH 6.2, 32 °C; concentration(Pyruvate) 0.05 M, S_half(NADH) 5e-05 M, concentration(unknown compound) 0.0027 mg/ml, concentration(NADH) 0.0005 M, concentration(Fructose 1,6-bisphosphate) 2.5e-05 to 0.02 M, Hill coefficient(NADH) 1.2